# 6-phosphofructokinase, P4 homotetramer
Organism: Homo sapiens
Complex Portal accession: CPX-1999
Also called: Phosphofructokinase, platelet-type homotetramer; PFK-P4; 6-phosphofructokinase; phosphofructokinase; phosphohexokinase; 6PF-1-K; Pfk-1; PFK
Assembly: Homotetramer

Catalyzes the phosphorylation of fructose 6-phosphate to fructose 1,6-bisphosphate in the presence of MgATP, the first irreversible step for glycolysis. Predominant form in brain.

Properties: Km vs fructose bisphosphate=1.2mM when [ATP]=2.0mM.

Gene Ontology: 6-phosphofructokinase complex (GO:0005945); 6-phosphofructokinase activity (GO:0003872); glycolytic process (GO:0006096)

Components:
PFKP (ATP-dependent 6-phosphofructokinase, platelet type, UniProt Q01813), 4 copies

EC: 2.7.1.11
Reactome: R-HSA-71453
Evidence: physical interaction evidence used in manual assertion (ECO:0000353); intact:EBI-514822
References: PMID 11949936